EC 2.5.1.67: chrysanthemyl diphosphate synthase (BRENDA)
Reaction: 2 dimethylallyl diphosphate = +
Synonyms: CDS, CDS_CCI2, chrysanthemol synthase, chrysanthemyl diphosphate synthase, CPP, CPP synthase, CPPase, FDS-5
BRENDA pathways: isoprenoid biosynthesis
KEGG pathways: Biosynthesis of secondary metabolites; Terpenoid backbone biosynthesis
MetaCyc pathways: (3R)-linalool biosynthesis; (3S)-linalool biosynthesis; all-trans-farnesol biosynthesis; bisabolene biosynthesis (engineered); geranyl diphosphate biosynthesis; ipsdienol biosynthesis; linalool biosynthesis I; mono-trans, poly-cis decaprenyl phosphate biosynthesis; pyrethrin I biosynthesis; stellatic acid biosynthesis; trans, trans-farnesyl diphosphate biosynthesis; viridicatumtoxin biosynthesis

Erickson, H.K.; Poulter, C.D. Chrysanthemyl diphosphate synthase. The relationship among chain elongation, branching, and cyclopropanation reactions in the isoprenoid biosynthetic pathway (2003), J. Am. Chem. Soc., 125, 6886-6888.
Organisms: Tanacetum cinerariifolium
Protein: i.e. Tanacetum cinerariifolium, dalmatian daisy
Reaction and mechanism: 2 dimethylallyl diphosphate = diphosphate + chrysanthemyl diphosphate (cyclopropanation reaction mechanism, overview)
Natural substrates and products: 2 dimethylallyl diphosphate -> diphosphate + chrysanthemyl diphosphate; relationships among chain elongation, branching, and cyclopropanation reactions in the isoprenoid biosynthetic pathway in wild-type and mutant cells, reaction mechanisms, detailed overview
KM: kinetics, wild-type and mutant enzyme
Variants: D243A (site-directed mutagenesis, the kinetics of the mutant enzyme are similar to those of the wild-type enzyme); E177D (site-directed mutagenesis, the kinetics of the mutant enzyme are similar to those of the wild-type enzyme); M98I (site-directed mutagenesis, the kinetics of the mutant enzyme are similar to those of the wild-type enzyme)
Names used: CPP

Hemmerlin, A.; Rivera, S.B.; Erickson, H.K.; Poulter, C.D. Enzymes encoded by the farnesyl diphosphate synthase gene family in the big sagebrush Artemisia tridentata ssp. spiciformis (2003), J. Biol. Chem., 278, 32132-32140.
Organisms: Artemisia spiciformis
Protein: FDS-5 (Q7XYS8) (FDS-5 or ArtCDS; big sagebrush)
Natural substrates and products: 2 dimethylallyl diphosphate -> diphosphate + chrysanthemyl diphosphate
Substrates and products: 2 dimethylallyl diphosphate -> diphosphate + chrysanthemyl diphosphate (a cyclopropanation; product: an irregular monoterpene product); 2 dimethylallyl diphosphate -> diphosphate + lavandulyl diphosphate (reaction of EC 2.5.1.69, lavandulyl diphosphate synthase, a branching reaction); isopentenyl diphosphate + dimethylallyl diphosphate -> diphosphate + geranyl diphosphate (reaction of EC 2.5.1.10, geranyltranstransferase, a chain elongation); multifunctional enzyme that catalyzes three competing isoprenoid condensation reactions chain elongation, cyclopropanation, and branching, substrate specificity, product analysis, overview
Metals and ions: Mg2+ (required, 2 mM)
Localisation: plastid
Post-translational modification: proteolytic modification (the pre-enzyme contains an N-terminal plastidial targeting sequence)
pH optimum: 7 (assay at)
pH range: 6-9 (pH profile)
Temperature optimum: 37 °C (assay at)
Cloning: gene FDS-5, cDNA library screening, DNA and amino acid sequence determination and analysis, phylogenetic tree, functional expression of N-terminally His6-tagged enzyme in Escherichia coli strain XA90, expression of the fusion FDS-5 transit peptide-GFP protein in Nicotiana tabacum cv. xanthi cells with plastidial localization
Purification: recombinant N-terminally His6-tagged enzyme from Escherichia coli strain XA90 by nickel affinity chromatography to over 95% purity
Names used: CDS; FDS-5

Rivera, S.B.; Swedlund, B.D.; King, G.J.; Bell, R.N.; Hussey, C.E., Jr.; Shattuck-Eidens, D.M.; Wrobel, W.M.; Peiser, G.D.; Poulter, C.D. Chrysanthemyl diphosphate synthase: isolation of the gene and characterization of the recombinant non-head-to-tail monoterpene synthase from Chrysanthemum cinerariaefolium (2001), Proc. Natl. Acad. Sci. USA, 98, 4373-4378.
Organisms: Tanacetum cinerariifolium
Protein: CDS (P0C565) (i.e. Tanacetum cinerariifolium, dalmatian daisy)
Natural substrates and products: 2 dimethylallyl diphosphate -> diphosphate + chrysanthemyl diphosphate; irregular monoterpenes are common in Chrysanthemum cinerariaefolium and related members of the asteraceae family, CPP is an intermediate in the biosynthesis of the pyrethrin ester insecticides
Substrates and products: 2 dimethylallyl diphosphate -> diphosphate + chrysanthemyl diphosphate (product: product analysis, chrysanthemyl diphosphate is an irregular monoterpene with a non-head-to-tail or irregular c1'-2-3 linkage between isoprenoid units); CPPase seems to be incapable of catalyzing 19-4 chain elongation despite its significant sequence homology to FPPase
Metals and ions: Mg2+ (required, 1-10 mM, can be substituted by Mn2+, best divalent cation); Mn2+ (activates, can substitute for Mg2+, optimal at 1 mM, less effective than Mg2+)
KM: steady-stae kinetics, the His6-tag of the recombinant enzyme does not influence the kinetics
kcat: 0.008 s-1 for dimethylallyl diphosphate (pH 7.5, 30°C, His-tagged or detagged recombinant enzyme)
Specific activity: 0.00267 µmol/min/mg (purified recombinant enzyme)
Localisation: plastid
Source tissue: flower (immature)
Post-translational modification: proteolytic modification (the pre-enzyme contains a putative plastidial targeting sequence)
Subunits: monomer (1 * 45358, pre-protein, sequence calculation, 1 * 41000, recombinant enzyme, SDS-PAGE, 1 * 41200, recombinant enzyme, analytical sedimentation equilibrium ultracentrifugation)
Molecular weight: 41000 Da (1 * 45358, pre-protein, sequence calculation, 1 * 41000, recombinant enzyme, SDS-PAGE, 1 * 41200, recombinant enzyme, analytical sedimentation equilibrium ultracentrifugation); 41200 Da (1 * 45358, pre-protein, sequence calculation, 1 * 41000, recombinant enzyme, SDS-PAGE, 1 * 41200, recombinant enzyme, analytical sedimentation equilibrium ultracentrifugation); 45358 Da (1 * 45358, pre-protein, sequence calculation, 1 * 41000, recombinant enzyme, SDS-PAGE, 1 * 41200, recombinant enzyme, analytical sedimentation equilibrium ultracentrifugation); 66000 Da (recombinant enzyme, gel filtration)
pH optimum: 6.5-8
Temperature optimum: 30 °C (assay at)
Storage: -20°C, purified native enzyme in 30% glycerol for about 72 h with 20% decrease in activity
Cloning: phage lambda cDNA library screening, DNA and amino acid sequence determination and analysis, functional overexpression of N-terminally His6-tagged enzyme in Escherichia coli strain XA90
Purification: native enzyme from immature flowers by ammonium sulfate fractionation, anion exchange and hydrophobic interaction chromatography, followed by another step of anion chromatography and hydroxylapatite chromatography to apparent homogeneity, recombinant N-terminally His6-tagged enzyme from Escherichia coli strain XA90 by ammonium sulfate fractionation and nickel affinity chromatography
Names used: CPPase

Christianson, D.W. Roots of biosynthetic diversity (2007), Science, 316, 60-61.
Organisms: Artemisia spiciformis
Protein: big sagebrush
Natural substrates and products: 2 dimethylallyl diphosphate -> diphosphate + chrysanthemyl diphosphate (multistep cyclization cascade, biosynthesic pathway, and family tree of terpenomic diversity, overview)
Substrates and products: 2 dimethylallyl diphosphate -> diphosphate + chrysanthemyl diphosphate
Variants: construction of mutant enzymes as CPPase-FPPase chimeras with the larger domains of CPPase substituted for FPPase in the Artemisia tridentata enzyme, the CPPase-FPPase chimeras are biosynthetically more promiscuous than either native CPPase or FPPase as a result of a reshaped template for substrate binding, which permits alternative trajectories for intermolecular carbon-carbon bond formation, overview
Subunits: CPPase larger domain structure, modeling, overview
Cloning: expression of mutant chimeric CPPase-FPPase enzyme in Escherichia coli
Names used: CPPase

Thulasiram, H.V.; Erickson, H.K.; Poulter, C.D. A common mechanism for branching, cyclopropanation, and cyclobutanation reactions in the isoprenoid biosynthetic pathway (2008), J. Am. Chem. Soc., 130, 1966-1971.
Organisms: Artemisia spiciformis
Protein: FDS-5 (Q7XYS8) (FDS-5 (Q7XYS8): subsp. spiciformis)
Natural substrates and products: 6 dimethylallyl diphosphate -> (R)-lavandulyl diphosphate + (R)-maconelliyl diphosphate + (1R,3R)-chyrsanthemyl diphosphate + 3 diphosphate (product: non-head-to-tail alcohols after incubation of dimethylallyl diphosphate with CPP synthase followed by hydrolysis with alkaline phosphatase)
Substrates and products: 2 dimethylallyl diphosphate -> diphosphate + chrysanthemyl diphosphate
Metals and ions: MgCl2 (10 mM are included in assay medium)
Function: physiological function (biosynthesis of isoprenoid compounds)
pH optimum: 7.6 (assay at)
Temperature optimum: 30 °C (assay at)
Cloning: a c98f chimera is constructed by replacing the first 98 residues in Artemisia tridentata subsp. spiciformis farnesyl diphosphate synthase with the corresponding sequence from chrysanthemyl diphosphate synthase, the enzymes are cloned in Escherichia coli hosts
Names used: chrysanthemyl diphosphate synthase; CPP synthase; CPPase

Tang, L.; Li, J.; Khalil, R.; Yang, Y.; Fan, J.; Liu, M.; Li, Z. Cloning and functional analysis of CDS_CCI2: A Tanacetum cinerariaefolium chrysanthemyl diphosphate synthase gene (2012), Plant Growth Regul., 67, 161-169.
Organisms: Tanacetum cinerariifolium
Protein: E2JFX2
Function: physiological function (overexpression of gene in micro-tom tomato results in dwarf phenotypes characterized with infertile flowers and seedless fruits. Overexpression alters the production of endogenous secondary metabolites)
Expression: up-regulated (expression is upregulated by abscisic acid, methyl jasmonate and ethrel treatment)
Source tissue: flower (expressed in roots, stems, leaves, buds and flowers); leaf (expressed in roots, stems, leaves, buds and flowers); root (expressed in roots, stems, leaves, buds and flowers); stem (expressed in roots, stems, leaves, buds and flowers)
Names used: CDS_CCI2

Yang, T.; Gao, L.; Hu, H.; Stoopen, G.; Wang, C.; Jongsma, M.A. Chrysanthemyl diphosphate synthase operates in planta as a bifunctional enzyme with chrysanthemol synthase activity (2014), J. Biol. Chem., 289, 36325-36335.
Organisms: Tanacetum cinerariifolium
Protein: CDS (L7RFF8) (i.e. Chrysantemum cinerariifolium)
Natural substrates and products: 2 dimethylallyl diphosphate -> diphosphate + chrysanthemyl diphosphate; chrysanthemyl diphosphate synthase operates in planta as a bifunctional enzyme with chrysanthemol synthase activity. The NDXXD catalytic motif of CDS, under the lower substrate conditions prevalent in plants, also catalyzes the next step, converting CPP into chrysanthemol by hydrolyzing the diphosphate moiety. For the chrysanthemol synthase activity, dimethylallyl diphosphate competes with chrysanthemyl diphosphate as substrate
Substrates and products: 2 dimethylallyl diphosphate -> diphosphate + chrysanthemyl diphosphate (the enzyme catalyzes c1'-2-3 cyclopropanation reactions of two molecules of dimethylallyl diphosphate to yield chrysanthemyl diphosphate); The enzyme shows activity to produce diphosphates (chrysanthemyl diphosphate and lavandulyl diphosphate) and terpene alcohols (chrysanthemol and lavandulol) from dimethylallyl diphosphate
Metals and ions: Mg2+ (required)
Inhibitors (-): dimethylallyl diphosphate (DMAPP, causes significant substrate inhibition at elevated concentrations for chrysanthemol synthesis, increase of DMAPP concentration leads to a decrease of chrysanthemol but a strong further increase of chrysanthemyl diphosphate production)
KM: Michaelis-Menten kinetics
Function: evolution (the enzyme belongs to the very large family of short-chain prenyltransferases and terpene synthases); metabolism (chrysanthemyl diphosphate synthase is the first pathway-specific enzyme in the biosynthesis of pyrethrins); CDS should be renamed a chrysanthemol synthase utilizing dimethylallyl diphosphate as substrate; physiological function (chrysanthemyl diphosphate synthase is the first pathway-specific enzyme in the biosynthesis of pyrethrins, the most widely used plant-derived pesticide. The enzyme shows activity to produce diphosphates (chrysanthemyl diphosphate and lavandulyl diphosphate) and terpene alcohols (chrysanthemol and lavandulol) from dimethylallyl diphosphate)
Localisation: chloroplast (the N-terminal peptide of enzyme CDS is a plastid-targeting peptide)
Variants: N283D (site-directed mutagenesis, replacing the asparagine with either aspartate or glycine in the aspartate-rich motif abolishes the enzyme's terpene synthase and prenyltransferase activities); N283G (site-directed mutagenesis, replacing the asparagine with either aspartate or glycine in the aspartate-rich motif abolishes the enzyme's terpene synthase and prenyltransferase activities)
pH optimum: 7 (assay at)
Temperature optimum: 30 °C (assay at)
Cloning: gene CDS, dNA and amino acid sequence determination and analysis, sequence comparisons, recombinant CDS overexpression under the control of chrysanthemum RbcS1 promoter in transgenic Nicotiana tabacum cv. Samsun plants, in leaf chloroplasts, using Agrobacterium tumefaciens strain AGL-0 transfection method, the expression leads to emittation of chrysanthemol. Recombinant expression of N-terminally His-tagged enzyme in Escherichia coli strain BL21(AI)
Purification: recombinant N-terminally His-tagged enzyme from Escherichia coli strain BL21(AI) by nickel affinity chromatography and ultrafiltration
Names used: CDS; chrysanthemol synthase (UniProt)

Sakamori, K.; Ono, N.; Ihara, M.; Suzuki, H.; Matsuura, H.; Tanaka, K.; Ohta, D.; Kanaya, S.; Matsuda, K. Selective regulation of pyrethrin biosynthesis by the specific blend of wound induced volatiles in Tanacetum cinerariifolium (2016), Plant Signal. Behav., 11, e1149675.
Organisms: Tanacetum cinerariifolium
Protein: CDS (P0C565)
Substrates and products: 2 dimethylallyl diphosphate -> diphosphate + chrysanthemyl diphosphate; chrysanthemyl diphosphate synthase operates in planta as a bifunctional enzyme with chrysanthemol synthase activity. The enzyme also catalyzes the next step, converting chrysanthemyl diphosphate into chrysanthemol by hydrolyzing the diphosphate moiety
Function: physiological function (selective regulation of pyrethrin biosynthesis by the specific blend of wound induced volatiles in Tanacetum cinerariifolium)
Expression: up-regulated (a blend of volatiles (Z)-3-hexenal, (E)-2-hexenal, (Z)-3-hexen-1-ol, (Z)-3-hexenyl acetate and (E)-beta-farnesene, emitted from mechanically wounded leaves, induces the enzyme, effects on several biosynthetic gene expressions in unwounded seedlings of Tanacetum cinerariifolium. The treatment results in enhanced chrysanthemyl diphosphate synthase (CDS), chrysanthemic acid synthase (CAS), GDSL lipase (TcGLIP) and acyl-coenzyme A oxidase 1 (ACX1) gene expressions, overview)
Localisation: chloroplast
Source tissue: leaf; seedling
Cloning: gene CDS, real-time PCR enzyme expression analysis

Lee, J.S.; Pan, J.J.; Ramamoorthy, G.; Poulter, C.D. Structure-function studies of Artemisia tridentata farnesyl diphosphate synthase and chrysanthemyl diphosphate synthase by site-directed mutagenesis and morphogenesis (2017), J. Am. Chem. Soc., 139, 14556-14567 .
Organisms: Artemisia spiciformis
Protein: FDS-5 (Q7XYS8)
Natural substrates and products: 2 dimethylallyl diphosphate -> diphosphate + chrysanthemyl diphosphate (chrysanthemyl diphosphate synthase is an inefficient promiscuous enzyme, which synthesizes the irregular monoterpenes chrysanthemyl diphosphate (CPP), lavandulyl diphosphate (LPP), and trace quantities of maconelliyl diphosphate (MPP) from two molecules of DMAPP, and couples IPP to DMAPP to give GPP); 2 dimethylallyl diphosphate -> diphosphate + lavandulyl diphosphate (reaction of EC 2.5.1.69, chrysanthemyl diphosphate synthase is an inefficient promiscuous enzyme, which synthesizes the irregular monoterpenes chrysanthemyl diphosphate (CPP), lavandulyl diphosphate (LPP), and trace quantities of maconelliyl diphosphate (MPP) from two molecules of DMAPP, and couples IPP to DMAPP to give GPP); dimethylallyl diphosphate + isopentenyl diphosphate -> diphosphate + geranyl diphosphate (reaction of EC 2.5.1.1, chrysanthemyl diphosphate synthase is an inefficient promiscuous enzyme, which synthesizes the irregular monoterpenes chrysanthemyl diphosphate (CPP), lavandulyl diphosphate (LPP), and trace quantities of maconelliyl diphosphate (MPP) from two molecules of DMAPP, and couples IPP to DMAPP to give GPP)
Substrates and products: 2 dimethylallyl diphosphate -> diphosphate + chrysanthemyl diphosphate; isopentenyl diphosphate + dimethylallyl diphosphate -> diphosphate + geranyl diphosphate
KM: 0.51 mM for dimethylallyl diphosphate (pH not specified in the publication, temperature not specified in the publication); 1.7 mM for isopentenyl diphosphate (pH not specified in the publication, temperature not specified in the publication)
kcat: 0.005 s-1 for dimethylallyl diphosphate (pH not specified in the publication, temperature not specified in the publication)
kcat/KM: 0.01 mM-1 s-1 for dimethylallyl diphosphate (pH not specified in the publication, temperature not specified in the publication)
Function: evolution (Artemisia tridentata chrysanthemyl diphosphate synthase is an example of an enzyme that has evolved recently from a highly specialized parent. The origins of farnesyl diphosphate synthase date back to the very beginning of cellular life, and the enzyme has perfected its ability to catalyze chain-elongation. In contrast, Artemisia tridentata chrysanthemyl diphosphate synthase has recently evolved from Artemisia tridentata diphosphate synthase, presumably by gene duplication and random mutagenesis but is still a promiscuous inefficient catalyst in comparison with farnesyl diphosphate synthase)
Variants: construction of chimera between chrysanthemyl diphosphate synthase CPPase and farnesyl diphosphate synthase FPPase, EC 2.5.1.10 by sequentially replacing the loops and helices of the six-helix bundle from one enzyme with those from the other. Chain elongation is the dominant activity during the N-terminal to C-terminal metamorphosis of FPPase to CPPase, with product selectivity gradually switching from FPP to GPP, until replacement of the final alpha-helix, where upon cyclopropanation and branching activity compete with chain elongation. During the metamorphosis of CPPase to FPPase, cyclopropanation and branching activities are lost upon replacement of the first helix in the six-helix bundle. Mutations of active site residues in CPPase to the corresponding amino acids in FPPase enhance chain-elongation activity, while similar mutations in the active site of FPPase fail to significantly promote formation of significant amounts of irregular monoterpenes
Names used: chrysanthemyl diphosphate synthase; CPPase

Xu, H.; Lybrand, D.; Bennewitz, S.; Tissier, A.; Last, R.L.; Pichersky, E. Production of trans-chrysanthemic acid, the monoterpene acid moiety of natural pyrethrin insecticides, in tomato fruit (2018), Metab. Eng., 47, 271-278 .
Organisms: Tanacetum cinerariifolium
Protein: CDS (P0C565)
Application: synthesis (construction of the trans-chrysanthemic acid biosynthetic pathway in tomato fruits by expressing the chrysanthemyl diphosphate synthase gene, as well as an alcohol dehydrogenease (ADH) gene and aldehyde dehydrogenase (ALDH) gene from a wild tomato species, all under the control of the PG promoter. Trangenic tomato fruits show a concentration of trans-chrysanthemic acid that is about 1.7fold higher (by weight) than the levels of lycopene present in non-transgenic fruit, the level of lycopene in the transgenic plants is reduced by 68%. Ninety seven percent of the diverted DMAPP is converted to trans-chrysanthemic acid, but 62% of this acid is further glycosylated)

Hu, H.; Li, J.; Delatte, T.; Vervoort, J.; Gao, L.; Verstappen, F.; Xiong, W.; Gan, J.; Jongsma, M.A.; Wang, C. Modification of chrysanthemum odour and taste with chrysanthemol synthase induces strong dual resistance against cotton aphids (2018), Plant Biotechnol. J., 16, 1434-1445 .
Organisms: Tanacetum cinerariifolium
Protein: CDS (P0C565)
Function: physiological function (overexpression of the CHS gene in Chrysanthemum morifoliumresults in both the emission of volatile chrysanthemol (ca. 47 pmol/h/g FW) and accumulation of chrysanthemyl-6-O-malonyl-beta-D-glucopyranoside (ca. 1.1 mM), with no detrimental phenotypic effects. Both components show independent effects against the cotton aphid (Aphis gossypii). The CHS expressing plants significantly reduce aphid reproduction, consistent with disturbance of aphid probing activities on these plants)

Xu, H.; Moghe, G.D.; Wiegert-Rininger, K.; Schilmiller, A.L.; Barry, C.S.; Last, R.L.; Pichersky, E. Coexpression analysis identifies two oxidoreductases involved in the biosynthesis of the monoterpene acid moiety of natural pyrethrin insecticides in Tanacetum cinerariifolium (2018), Plant Physiol., 176, 524-537 .
Organisms: Tanacetum cinerariifolium
Protein: CDS (P0C565)
Substrates and products: 2 dimethylallyl diphosphate -> diphosphate + chrysanthemyl diphosphate
Localisation: chloroplast
Application: synthesis (transient coexpression of CDS with ADH2 which encodes an enzyme that oxidizes trans-chrysanthemol to trans-chrysanthemal, and ALDH1 which encodes an enzyme that oxidizes trans-chrysanthemal into trans-chrysanthemic acid, in Nicotiana benthamiana leaves results in the production of trans-chrysanthemic acid as well as several other side products. The majority (58%) of trans-chrysanthemic acid is glycosylated or otherwise modified)
Names used: CDS